# EPHB2
Type: protein
Organism: Homo sapiens
Identifier: P29323
Protein name: Ephrin type-B receptor 2

Targets:
- EPHB2 up-regulates RASA1 by binding. PMID 9233798
- EPHB2 up-regulates SRC by binding. PMID 9632142
- EPHB2 up-regulates the activity of EPHB2 by phosphorylation at Tyr602. PMID 10572014
- EPHB2 up-regulates the quantity of GRIN2B by phosphorylation at Tyr1474. PMID 33661095
- EPHB2 up-regulates the activity of MYO1B by phosphorylation. PMID 26195670
- EPHB2 up-regulates the activity of NRCAM by phosphorylation at Tyr1276. PMID 24023801
- EPHB2 destabilizes ARHGEF15 by phosphorylation at Tyr353. PMID 21029865
- EPHB2 down-regulates the activity of RRAS by phosphorylation at Tyr66. PMID 10570155
- EPHB2 down-regulates SYNJ1 by phosphorylation. PMID 15821731